1-(1H-indol-3-yl)-3-(3H-indol-3-ylidene)propan-2-one
Mus musculus, Comparative Toxicogenomics Database, MeSH C547593

Interactions in context:
- 1-(1H-indol-3-yl)-3-(3H-indol-3-ylidene)propan-2-one binds to and results in increased activity of AHR protein (PMID 19860415)
